Organism: Arabidopsis thaliana
Source: ATRM (Arabidopsis Transcriptional Regulatory Map)

Repressed targets (3):
- NIA2 (AT1G37130), nitrate reductase 2: PMID 18702671
- NIA1 (AT1G77760), nitrate reductase 1: PMID 18702671
- ASN2 (AT5G65010), asparagine synthetase 2: PMID 18702671

Regulon: WRKY27 regulon
Regulator gene: AT5G52830, WRKY DNA-binding protein 27
